TRNA modification in Aeromonas salmonicida (strain A449)

Class: tRNA modification

Member: tRNA-cytidine(32) 2-sulfurtransferase, gene ttcA (ASA_1975), UniProt A4SMC4, EC 2.8.1.-
  cytidine(32) in tRNA + S-sulfanyl-L-cysteinyl-[cysteine desulfurase] + AH2 + ATP => 2-thiocytidine(32) in tRNA + L-cysteinyl-[cysteine desulfurase] + A + AMP + diphosphate + H(+) [RHEA:57048]
  Cofactors: Mg(2+), [4Fe-4S] cluster
  Location: Cytoplasm
  Function: Catalyzes the ATP-dependent 2-thiolation of cytidine in position 32 of tRNA, to form 2-thiocytidine (s(2)C32). The sulfur atoms are provided by the cysteine/cysteine desulfurase (IscS) system.
  Evidence for the pathway: by sequence model
